tacedinaline
Homo sapiens, Comparative Toxicogenomics Database, MeSH C081895

Tacedinaline results in increased expression of mRNA:
- ATP1B1, CEP68, ERRFI1, GLDC, HEY1, IDI1, IFI6, IL3RA, NEDD9, POTEM, PSD3, RGL1, SWT1, TMCC3, UGCG, ZNF280C (PMID 33770205)

Tacedinaline results in decreased expression of mRNA:
- GPR183, NEU1 (PMID 33770205)

Interactions in context:
- tacedinaline promotes the reaction [Decitabine results in increased expression of CASP8 protein] (PMID 21771726)

Effects on cell and tissue processes:
- tacedinaline results in decreased histone deacetylase activity, in Spleen, Cell Line (PMID 33770205)
